Cfh PMID:15574507
GO-CAM causal activity model. Organism: Mus musculus.
Gene products: Cfh

Activities:
1. activity of Cfh [mutant phenotype: PMID 15574507]
   is causally upstream of or within complement activation [mutant phenotype: PMID 15574507]

2. activity of Cfh [mutant phenotype: PMID 15574507]
   is causally upstream of or within glomerulus development [mutant phenotype: PMID 15574507]

3. activity of Cfh [mutant phenotype: PMID 15574507]
   is causally upstream of or within gene expression [mutant phenotype: PMID 15574507]